4-methoxy-3-indolylmethyl glucosinolate aglycone (cpd26652) in ModelSEED biochemistry

formula C11H10N2O5S2, charge -2, mass 316.0; SMILES COc1cccc2[nH]cc(CC(=S)[N-]OS(=O)(=O)[O-])c12; InChIKey RTWWSMCQVXOJNI-UHFFFAOYSA-L

MetaCyc CPDQT-432

Formed in:
- H2O + 4-Methoxyglucobrassicin <=> H+ + beta-D-Glucose + 4-methoxy-3-indolylmethyl glucosinolate aglycone (rxn27083)
- H2O + 4-Methoxyglucobrassicin <=> D-Glucose + H+ + 4-methoxy-3-indolylmethyl glucosinolate aglycone (rxn48110)
Consumed in:
- 4-methoxy-3-indolylmethyl glucosinolate aglycone => Sulfate + 4-methoxy-3-indolylmethylisothiocyanate (rxn27084)